MNXR159141: Lecithin-Cholesterol Acyltransferase, Formation of Lysopc A C26:1 (Delta 5)

Reaction: Cholesterol ester (from FULLR2) (MNXM10930) + Lysopc A C26:1 (Delta 5) (MNXM744819) = cholesterol (MNXM726122) + phosphatidylcholine(1+) (MNXM726687)
Not balanced or not checked.

The same reaction in each source database:
- BiGG LCAT51e (Lecithin-Cholesterol Acyltransferase, Formation of Lysopc A C26:1 (Delta 5)): Cholesterol ester (from FULLR2) + Lysopc A C26:1 (Delta 5) = Chsterol c + Phosphatidylcholine (homo sapiens)
